ModelSEED biochemistry: compounds

L-Methionylaminoacyl-tRNAs (cpd27366): formula C7H13N2O2R2S, charge 1; SMILES *C(=O)[C@H](*)NC(=O)[C@@H]([NH3+])CCSC; MetaCyc L-Methionylaminoacyl-tRNAs; reaction: H2O + Charged-fMET-tRNAs <=> Formate + L-Methionylaminoacyl-tRNAs (rxn18160)
L-penicillamine (cpd27367): formula C5H11NO2S, charge 0, mass 149.0; SMILES CC(C)(S)[C@H]([NH3+])C(=O)[O-]; InChIKey VVNCNSJFMMFHPL-GSVOUGTGSA-N; MetaCyc L-PENICILLAMINE
L-PROLYL-PEPTIDES (cpd27369): MetaCyc L-PROLYL-PEPTIDES; reaction: H2O + L-PROLYL-PEPTIDES <=> L-Proline + Peptides (rxn18036)
L-selenocysteine (cpd27371): formula C3H7NO2Se, charge 0, mass 168.0; SMILES [NH3+][C@@H](C[SeH])C(=O)[O-]; InChIKey ZKZBPNGNEQAJSX-REOHCLBHSA-N; synonyms (2R)-2-ammonio-3-selanylpropanoate; (2R)-2-azaniumyl-3-selanylpropanoate; 3-Selenyl-DL-alanine; 3-selenyl-alanine; Alanine, 3-selenyl-, (+-)-; D,L-selenocysteine; Selenium-cystine; Selenocysteine; KEGG C05688; MetaCyc CPD0-1561, L-SELENOCYSTEINE; ChEBI 57843; BiGG scys__L, selcys; obsolete
L-leucyl-protein (cpd27377): formula C6H13NOR, charge 1; SMILES *C(=O)[C@@H]([NH3+])CC(C)C; synonyms L-leucyl-[protein]; MetaCyc L-leucyl-protein; reaction: Charged-LEU-tRNAs + General-Protein-Substrates <=> L-leucyl-protein + tRNA-Holder (rxn20030)
L-rhamnose (cpd27379): formula C6H12O5, charge 0, mass 164.0; SMILES C[C@@H]1OC(O)[C@H](O)[C@H](O)[C@H]1O; InChIKey SHZGCJCMOBCMKK-JFNONXLTSA-N; synonyms 6-Deoxy-L-mannose; L-(+)-rhamnose; L-Mannomethylose; L-Rhamnopyranose; L-rhamnopyranose; KEGG C00507; MetaCyc L-rhamnopyranose, L-rhamnose; ChEBI 62346; BiGG rmn; obsolete
LDL-receptor-L-serine (cpd27381): formula C3H6NO2R2, charge 1; SMILES *[NH2+][C@@H](CO)C(*)=O; synonyms [low-density-lipoprotein receptor]-L-serine; MetaCyc LDL-receptor-L-serine; reaction: ATP + LDL-receptor-L-serine <=> ADP + H+ + LDL-receptor-O-phospho-L-serine (rxn17690)
lipol-AMP (cpd27386): formula C18H27N5O7PS2, charge -1, mass 521.0; SMILES Nc1ncnc2c1ncn2[C@@H]1O[C@H](COP(=O)([O-])OCCCCC[C@@H]2CCSS2)[C@@H](O)[C@H]1O; InChIKey AQQBJOLQDSFFFH-AJKMGBEJSA-M; MetaCyc LIPOL-AMP
LYSOSOMAL-ENZYME-D-MANNOSE (cpd27390): formula C68H113N4O52R2, charge 1; SMILES *[NH2+]C(CC(=O)NC1O[C@H](CO)[C@@H](O[C@@H]2O[C@H](CO)[C@@H](O[C@@H]3O[C@H](CO[C@H]4O[C@H](CO[C@H]5O[C@H](CO)[C@@H](O)[C@H](O)[C@@H]5O)[C@@H](O)[C@H](O[C@H]5O[C@H](CO)[C@@H](O)[C@H](O)[C@@H]5O[C@H]5O[C@H](CO)[C@@H](O)[C@H](O)[C@@H]5O)[C@@H]4O)[C@@H](O)[C@H](O[C@H]4O[C@H](CO)[C@@H](O)[C@H](O)[C@@H]4O[C@H]4O[C@H](CO)[C@@H](O)[C@H](O)[C@@H]4O[C@H]4O[C@H](CO)[C@@H](O)[C@H](O)[C@@H]4O)[C@@H]3O)[C@H](O)[C@H]2NC(C)=O)[C@H](O)[C@H]1NC(C)=O)C(*)=O; synonyms an alpha-D-Man-(1->2)-alpha-D-Man-(1->2)-alpha-D-Man-(1->3)-[alpha-D-Man-(1->2)-alpha-D-Man-(1->3)-[alpha-D-Man-(1->6)]-alpha-D-Man-(1->6)]-beta-D-Man-(1->4)-beta-D-GlcNAc-(1->4)-alpha-D-GlcNAc-L-asparaginyl-[lysosomal protein]; MetaCyc LYSOSOMAL-ENZYME-D-MANNOSE; reaction: UDP-N-acetylglucosamine + LYSOSOMAL-ENZYME-D-MANNOSE <=> H+ + UMP + LYSOSOMAL-ENZYME-N-ETCETERA-MANNOSE (rxn17720)
Lactaldehydes (cpd27393): formula C3H6O2, charge 0, mass 74.0; SMILES CC(=O)CO; InChIKey XLSMFKSTNGKWQX-UHFFFAOYSA-N; synonyms 2-hydroxypropanal; 2-hydroxypropionaldehyde; DL-lactaldehyde; MetaCyc Lactaldehydes; reaction: NADP + Lactaldehydes <=> NADPH + H+ + 2-Oxopropanal (rxn16883)
Lambda-Carrageenan (cpd27397): formula C24H34O39R2S6, charge -6; SMILES *O[C@H]1O[C@H](COS(=O)(=O)[O-])[C@H](O[C@@H]2O[C@H](CO)[C@H](O)[C@H](O[C@H]3O[C@H](COS(=O)(=O)[O-])[C@H](O[C@@H]4O[C@H](CO)[C@H](O)[C@H](O*)[C@H]4OS(=O)(=O)[O-])[C@H](O)[C@H]3OS(=O)(=O)[O-])[C@H]2OS(=O)(=O)[O-])[C@H](O)[C@H]1OS(=O)(=O)[O-]; synonyms lambda- carrageenan; MetaCyc Lambda-Carrageenan; reaction: H2O + Lambda-Carrageenan <=> neo-lambda-carratetraose + neo-lambda-carrahexaose (rxn17940)
Lichenin (cpd27402): synonyms lichenan; moss starch; MetaCyc Lichenin; reaction: H2O + Lichenin <=> Short-glucans (rxn17988)
Ligated-RNAs (cpd27403): MetaCyc Ligated-RNAs; reaction: GTP + 5Prime-OH-Terminated-RNAs + Cyclic-Phosphate-Terminated-RNAs <=> PPi + GMP + Ligated-RNAs (rxn26437)
Limonene-1-2-diols (cpd27405): formula C10H18O2, charge 0, mass 170.0; SMILES C=C(C)C1CCC(C)(O)C(O)C1; InChIKey WKZWTZTZWGWEGE-UHFFFAOYSA-N; synonyms a limonene-1,2-diol; MetaCyc Limonene-1-2-diols; reaction: H2O + Limonene-1-2-epoxides <=> Limonene-1-2-diols (rxn25554)
Linear-DNA-Duplexes (cpd27409): synonyms a linear DNA duplexes; MetaCyc Linear-DNA-Duplexes; reaction: H2O + Supercoiled-Plasma-DNAs <=> Linear-DNA-Duplexes (rxn17823)
Lipid-linked-16-mannosyl-mannose-oligos (cpd27412): synonyms a lipid-linked alpha(1->6)-D-mannosyl-D-mannose-oligosaccharide; MetaCyc Lipid-linked-16-mannosyl-mannose-oligos; reaction: GDP-mannose + Lipid-linked-mannosyl-oligos <=> Lipid-linked-16-mannosyl-mannose-oligos (rxn17581)
Long-Chain-Polyphosphate (cpd27425): formula HO16P5R, charge -5, mass 418.0; SMILES *OP(=O)([O-])OP(=O)([O-])OP(=O)([O-])OP(=O)([O-])OP(=O)([O-])O; synonyms (phosphate)(n); (phosphate)(n+1); (phosphate)(n-1); (polyphosphate)(n); (polyphosphate)(n+1); (polyphosphate)(n-1); (polyphosphate)(n-2); PolyP; MetaCyc Long-Chain-Polyphosphate
Lyso-Glycosphingolipids (cpd27429): formula C3H8NO2R2, charge 1; SMILES *OC[C@H]([NH3+])[C@@H](*)O; synonyms a lyso-glycosphingolipid; MetaCyc Lyso-Glycosphingolipids; reaction: H2O + H+ + Glycosphingolipids <=> Fatty-Acids + Lyso-Glycosphingolipids (rxn18165)
Lysyl-PYL-tRNAs (cpd27431): formula C34H48N13O22P3R, charge -1; SMILES *OP(=O)([O-])OC[C@H]1O[C@@H](n2ccc(N)nc2=O)[C@H](O)[C@@H]1OP(=O)([O-])OC[C@H]1O[C@@H](n2ccc(N)nc2=O)[C@H](O)[C@@H]1OP(=O)([O-])OC[C@H]1O[C@@H](n2cnc3c(N)ncnc32)[C@H](O)[C@@H]1OC(=O)[C@@H]([NH3+])CCCC[NH3+]; MetaCyc Lysyl-PYL-tRNAs; reaction: ATP + L-Lysine + PYL-tRNA <=> PPi + AMP + H+ + Lysyl-PYL-tRNAs (rxn18996)
m-topolin (cpd27432): formula C12H13N5O, charge 0, mass 243.0; SMILES Oc1cccc(CNc2ncnc3c2NCN3)c1; InChIKey RPDXXWXUUHHHMM-UHFFFAOYSA-N; MetaCyc M-TOPOLIN
maltotriose and ATP (cpd27434): MetaCyc MALTOTRIOSE-ATP
1,3-alpha-D-mannosyl-1,2-(N-acetyl-alpha-D-glucosaminyl-alpha-D-mannosyl)-1,2-alpha-D-mannosyl-D-mannose (cpd27438): formula C32H55NO26, charge 0, mass 869.0; SMILES CC(=O)N[C@H]1[C@@H](O[C@@H]2[C@@H](O[C@@H]3[C@@H](O[C@@H]4C(O)O[C@H](CO)[C@@H](O)[C@@H]4O)O[C@H](CO)[C@@H](O)[C@@H]3O)O[C@H](CO)[C@@H](O)[C@@H]2O[C@H]2O[C@H](CO)[C@@H](O)[C@H](O)[C@@H]2O)O[C@H](CO)[C@@H](O)[C@@H]1O; InChIKey JMTBNWRTXSLTIC-IHGLRESESA-N; synonyms alpha-D-Man-(1->3)-[alpha-D-GlcNAc-(1->2)]-alpha-D-Man-(1->2)-alpha-D-Man-(1->2)-D-Man; alpha-D-mannosyl-(1->3)-[(N-acetyl-alpha-D-glucosaminyl)-(1->2)]-alpha-D-mannosyl-(1->2)-alpha-D-mannosyl-(1->2)-D-mannose; MetaCyc MANNOSYL-ETCETERA-GLUCOSAMINYL-D-MANNOSE; reaction: UDP-N-acetylglucosamine + 1,3-alpha-D-Mannosyl-1,2-alpha-D-mannosyl-1,2-alpha-D-mannosyl-D- mannose <=> UDP + H+ + 1,3-alpha-D-mannosyl-1,2-(N-acetyl-alpha-D-glucosaminyl-alpha-D-mannosyl)-1,2-alpha-D-mannosyl-D-mannose (rxn17517)
MANNOSYL-ETCETERA-MANNOSYL-R (cpd27439): formula C29H48N2O22R3, charge 1; SMILES *[NH2+][C@H](C(*)=O)C(*)O[C@@H]1O[C@H](CO[C@H]2O[C@H](CO)[C@@H](O)[C@H](O)[C@@H]2O)[C@@H](O)[C@H](O[C@H]2O[C@H](CO)[C@@H](O)[C@H](O)[C@@H]2O[C@@H]2O[C@H](CO)[C@@H](O)[C@H](O)[C@H]2NC(C)=O)[C@@H]1O; synonyms alpha-D-mannosyl-1,6-(N-acetyl-beta-D-glucosaminyl-1,2-alpha-D-mannosyl-1,3)-beta-D-mannosyl-R; alpha-D-mannosyl-1,6-(N-acetyl-beta-D-glucosaminyl-1,2-alpha-D-mannosyl-1,3)-beta-D-mannosyl-[protein]; MetaCyc MANNOSYL-ETCETERA-MANNOSYL-R; reaction: UDP-N-acetylglucosamine + MANNOSYL-ETCETERA-MANNOSYL-R <=> UDP + H+ + ACETYL-GLUCOSAMINYL-ETCETERA-MANNOSYL-R (rxn24490)
MAP-kinase-MEK (cpd27440): MetaCyc MAP-kinase-MEK; reaction: 2 ATP + MAP-kinase-MEK <=> 2 ADP + Phospho-MEK (rxn26992)
MDO-6-Glycerophospho-D-Glucoses (cpd27441): formula C15H27O16PR, charge -1; SMILES *OC1OC(COC2OC(COP(=O)([O-])OCC(O)CO)[C@@H](O)[C@H](O)[C@H]2O)[C@@H](O)[C@H](O)[C@H]1O; MetaCyc MDO-6-Glycerophospho-D-Glucoses; reaction: L-1-PHOSPHATIDYL-GLYCEROL + MDO-D-Glucoses <=> 1,2-Diacyl-sn-glycerol + MDO-6-Glycerophospho-D-Glucoses (rxn20524)
MET-tRNAs (cpd27443): formula C28H35N11O21P3R, charge -2; SMILES *OP(=O)(O)OC[C@H]1O[C@@H](n2ccc(N)nc2=O)[C@H](O)[C@@H]1OP(=O)([O-])OC[C@H]1O[C@@H](n2ccc(N)nc2=O)[C@H](O)[C@@H]1OP(=O)([O-])OC[C@H]1O[C@@H](n2cnc3c(N)ncnc32)[C@H](O)[C@@H]1O; MetaCyc MET-tRNAs; reaction: ATP + L-Methionine + MET-tRNAs <=> PPi + AMP + H+ + Charged-MET-tRNAs (rxn20194)
methyl-acetylphosphonate (cpd27446): formula C3H6O4P, charge -1, mass 138.0; SMILES COP(=O)([O-])C(C)=O; InChIKey QECABVMKPMRCRZ-UHFFFAOYSA-M; synonyms monomethylacetylphosphonate; MetaCyc METHYL-ACETYLPHOSPHONATE
CH3 (cpd27447): formula CH4, charge 0, mass 16.043; synonyms a methyl group; methyl; methyl group; methyl-group; MetaCyc GLYCO-CT-METHYL, METHYL-GROUP
MMTS (cpd27450): formula C2H6O2S2, charge 0, mass 126.0; SMILES CSS(C)(=O)=O; InChIKey XYONNSVDNIRXKZ-UHFFFAOYSA-N; synonyms methylmethanethiosulfonate; MetaCyc METHYLMETHANETHIOSULFONATE
(1-Hydroxy-2-(imidazo(1,2-a)-pyridin-3-yl)ethylidene)bisphosphonic acid monohydrate (cpd27453): formula C9H10N2O7P2, charge -2, mass 322.0; SMILES O=P([O-])(O)C(O)(Cc1cnc2ccccn12)P(=O)([O-])O; InChIKey VMMKGHQPQIEGSQ-UHFFFAOYSA-L; synonyms YM 529; minodronate; MetaCyc MINODRONATE
MONO-BETA-D-GALACTOSYLACYLGLYCEROL (cpd27456): formula C10H17O9R, charge 0; SMILES *C(=O)OC[C@@H](O)CO[C@@H]1O[C@H](CO)[C@H](O)[C@H](O)[C@H]1O; synonyms a mono-beta-D-galactosylacylglycerol; MetaCyc MONO-BETA-D-GALACTOSYLACYLGLYCEROL; reaction: 2 D-Galactosyl-12-diacyl-glycerols <=> ACYL1-6GALBETA1-3ACYL2GRO + MONO-BETA-D-GALACTOSYLACYLGLYCEROL (rxn19745)
MONOMER-13622 (cpd27480): MetaCyc MONOMER-13622; reaction: MONOMER-13622 <=> MONOMER-13623 + Peptides (rxn18089)
MONOMER-13623 (cpd27481): MetaCyc MONOMER-13623; reaction: MONOMER-13622 <=> MONOMER-13623 + Peptides (rxn18089)
MONOMER0-4166 (cpd27482): MetaCyc MONOMER0-4166; reaction: ATP + Carbamoylphosphate + EG10487-MONOMER <=> Phosphate + PPi + AMP + MONOMER0-4166 (rxn26397)
mono-trans, poly-cis-decaprenyl (cpd27483): formula C50H82, charge 0, mass 683.198; synonyms mono-trans, poly-cis-decaprenyl group; MetaCyc MONOTRANS-CIS-DECAPRENYL-GROUP
Mannosyl3-N-acetyl-glucosamine2-R (cpd27492): formula C20H34NO16R, charge 0; SMILES *O[C@@H]1O[C@H](CO[C@H]2O[C@H](CO)C(O)C(O)[C@@H]2O)[C@@H](O)[C@H](O[C@@H]2O[C@H](CO)[C@@H](O)[C@H](O)[C@H]2NC(C)=O)[C@@H]1O; synonyms Man3GlcNAc-R; a (mannosyl)3-(N-acetylglucosaminyl)-R; MetaCyc Mannosyl3-N-acetyl-glucosamine2-R; reaction: 2 H2O + Mannosyl5-N-acetyl-glucosamine2-R <=> 2 alpha-D-Mannose + Mannosyl3-N-acetyl-glucosamine2-R (rxn17902)
Mannosyl8-Nacetylglucosaminyl2 (cpd27494): formula C64H108N2O51, charge 0, mass 1720.0; SMILES CC(=O)N[C@H]1[C@H](O[C@H]2[C@H](O)[C@@H](NC(C)=O)C(O)O[C@@H]2CO)O[C@H](CO)[C@@H](O[C@@H]2O[C@H](CO[C@H]3O[C@H](CO[C@H]4O[C@H](CO)[C@@H](O)[C@H](O)[C@@H]4O)[C@@H](O)[C@H](O[C@H]4O[C@H](CO)[C@@H](O)[C@H](O)[C@@H]4O[C@H]4O[C@H](CO)[C@@H](O)[C@H](O)[C@@H]4O)[C@@H]3O)[C@@H](O)[C@H](O[C@H]3O[C@H](CO)[C@@H](O)[C@H](O)[C@@H]3O[C@H]3O[C@H](CO)[C@@H](O)[C@H](O)[C@@H]3O[C@H]3O[C@H](CO)[C@@H](O)[C@H](O)[C@@H]3O)[C@@H]2O)[C@@H]1O; InChIKey CRZADIKAMHTAGW-YGRQLCRJSA-N; MetaCyc Mannosyl8-Nacetylglucosaminyl2; reaction: H2O + Mannosyl9-Nacetylglucosaminyl2 <=> MANNOSE + Mannosyl8-Nacetylglucosaminyl2 (rxn17901)
Mannosyl9-Nacetylglucosaminyl2 (cpd27495): formula C70H118N2O56, charge 0, mass 1882.0; SMILES CC(=O)N[C@H]1[C@H](O[C@H]2[C@H](O)[C@@H](NC(C)=O)C(O)O[C@@H]2CO)O[C@H](CO)[C@@H](O[C@@H]2O[C@H](CO[C@H]3O[C@H](CO[C@H]4O[C@H](CO)[C@@H](O)[C@H](O)[C@@H]4O[C@H]4O[C@H](CO)[C@@H](O)[C@H](O)[C@@H]4O)[C@@H](O)[C@H](O[C@H]4O[C@H](CO)[C@@H](O)[C@H](O)[C@@H]4O[C@H]4O[C@H](CO)[C@@H](O)[C@H](O)[C@@H]4O)[C@@H]3O)[C@@H](O)[C@H](O[C@H]3O[C@H](CO)[C@@H](O)[C@H](O)[C@@H]3O[C@H]3O[C@H](CO)[C@@H](O)[C@H](O)[C@@H]3O[C@H]3O[C@H](CO)[C@@H](O)[C@H](O)[C@@H]3O)[C@@H]2O)[C@@H]1O; InChIKey DINOPBPYOCMGGD-VEDJBHDQSA-N; MetaCyc Mannosyl9-Nacetylglucosaminyl2; reaction: H2O + Mannosyl9-Nacetylglucosaminyl2 <=> MANNOSE + Mannosyl8-Nacetylglucosaminyl2 (rxn17901)